Relations of Homo sapiens STAT4 in Comparative Toxicogenomics Database, through Pathway Commons
This database curates links between chemicals and genes. Its gene-to-gene pairs are inferred by rule, often only because both genes are linked to the same chemical, so the cited papers may not show a direct effect.

STAT4 has its expression controlled by ESR2 [PMID 20404318]; NOG [PMID 27188386]; TGFB1 [PMID 30165855].
STAT4 has its state changed by ABCC1 [PMID 12018890, 23052202, 26598702]; AQP9 [PMID 15336539, 16968895, 19100828, 23563754, 25953102, 26598702]; CSF3 [PMID 22940758, 26598702]; IFNB1; SLC2A1 [PMID 17064664, 26598702].
STAT4 is affected by 1-chloro-2,4-dinitrobenzene [PMID 17374397]; 17beta-estradiol [PMID 20404318, 30165855]; 6alpha-methylprednisolone [PMID 19192274]; Arsenic [PMID 21291286]; Arsenic Trioxide [PMID 26598702]; Delta(9)-tetrahydrocannabinol [PMID 29691375]; S-(1,2-dichlorovinyl)-L-cysteine [PMID 35811015]; Zinc deficiency [PMID 18356318]; antimycin A [PMID 33512557]; aristolochic acid A [PMID 33212167]; azoxystrobin [PMID 33512557]; benzene [PMID 16188087, 19162166, 20036648]; benzo[a]pyrene [PMID 22228805, 27901495, 32234424]; cisplatin [PMID 27392435]; crocidolite asbestos [PMID 18687144]; curcumin [PMID 17979888]; cyclosporin A [PMID 27989131, 33631201]; deguelin [PMID 33512557]; diclofenac [PMID 19192274]; disodium selenite [PMID 18175754]; dorsomorphin [PMID 27188386]; doxorubicin [PMID 29803840]; eugenol [PMID 17374397]; leptomycin B [PMID 15004198]; lipopolysaccharide [PMID 35811015].
STAT4 is affected by methotrexate [PMID 17400583]; nickel atom [PMID 25583101]; nickel sulfate [PMID 16780908, 17374397]; paracetamol [PMID 26690555]; perfluorooctanoic acid [PMID 27589886, 36326898]; phenytoin [PMID 14741686]; picoxystrobin [PMID 33512557]; piroxicam [PMID 19192274]; prednisolone [PMID 19192274]; propanal [PMID 26079696]; rotenone [PMID 33512557]; silicon dioxide [PMID 25895662]; sodium arsenite [PMID 29301061]; sunitinib [PMID 31533062]; trichostatin A [PMID 24935251]; valproic acid [PMID 24935251, 25979313, 26272509, 27188386].